Organism: Yersinia pseudotuberculosis serotype O:3 (strain YPIII)

Sub-pathway: S-adenosyl-L-methionine from L-methionine
Step 1 of 1: S-adenosylmethionine synthase, gene metK (YPK_0843), UniProt B1JNQ2, EC 2.5.1.6
  L-methionine + ATP + H2O = S-adenosyl-L-methionine + phosphate + diphosphate [RHEA:21080]
  Cofactors: Mg(2+), K(+)
  Location: Cytoplasm
  Function: Catalyzes the formation of S-adenosylmethionine (AdoMet) from methionine and ATP. The overall synthetic reaction is composed of two sequential steps, AdoMet formation and the subsequent tripolyphosphate hydrolysis which occurs prior to release of AdoMet from the enzyme.
  Evidence for the pathway: by sequence model

Pathway: S-adenosyl-L-methionine biosynthesis (amino-acid biosynthesis) in Yersinia pseudotuberculosis serotype O:3 (strain YPIII).
